Gene list: WILSON_NMF_CLUSTER_1
Species: Arabidopsis thaliana
Database: PlantGSEA
Description: Actived by various stress.  Clusters defined by non-negative matrix factorization by Wilson et al (to be published).
Collection: other

Genes (423):
AT1G63720, AT1G24140, PHI-1, AT2G17660, HSPRO2, ERD10, CBL1, MYB73, AT1G25400, RAP2.6, AT2G25460, GILP, AT2G32030, AT3G56880, GTR1, AT4G20830, AT5G17350, RDUF1, CP1, AT3G51660, AT5G44050, BT5, DIC2, AT3G44190, AT1G66090,
LRR XI-23, ERF13, PNC2, AT4G18280, CYP707A3, GSTU5, AT1G53885, XTH18, RHA3B, AT4G27657, AT1G15010, FBS1, AT3G19970, NAC019, AT3G09830, JAZ5, AT2G28400, HSP17.6A, AT1G18740, SPL13A, ADC2, WRKY53, AR781, MYB51, AT4G18950,
AT5G14730, AT1G66760, AT5G25930, PUB22, JAZ10, CRK11, MYB77, TCH4, AT2G25735, ZAT6, CAMBP25, OCT6, AGP10, PER4, AT1G35350, AT5G35735, NAC032, PP2-A5, UGT85A1, AT2G22880, AT1G15430, JAZ6, A/N-InvC, AT5G51190, PAP1,
GDPD2, CML37, CML23, ERF4, GRX480, AT1G33590, AT5G52760, AT3G62260, AT5G13200, NAC3, ACS2, AT5G63130, CYP94C1, ILL6, B120, IGMT3, SRO5, CNI1, AT2G34930, TIFY10B, PERK9, EXO70B1, AT3G10930, AT5G52050, ERD7,
AT2G41640, EXO, AT5G66070, SRC2, WRKY33, DREB26, AT1G35210, EXLA1, AT4G25390, AT4G27654, SYP122, AT3G53810, AT3G23170, ZF2, HEMA2, AT1G32920, AT1G78860, AT5G25260, ERF104, AT5G39580, DOF1, AT1G05340, NPR3, AT1G21010, AT3G19030,
MUB4, ZAT11, AT1G03220, AT5G59450, AT2G18690, AT4G24160, MAPKKK19, ERF5, WRR4, MAPKKK14, AT3G01830, AT1G17620, AT3G46110, MPK3, RBOHD, BCS1, JAZ8, AGP1, MYBR1, AT3G59080, SIP4, CAD1, AT5G54300, AT5G39670, PTF1,
PGSIP7, FC1, CAF1a, AT1G69890, AT4G38550, AT4G34150, AT3G04640, CPK32, AT1G76070, AT3G54150, AT4G24380, ACA1, RHL41, AT2G24600, NUDT21, AT4G33420, CCR2, AT1G63750, AT2G35290, WRKY11, AT5G38710, LOX3, TIP, AT1G11050, BETA-OHASE 2,
AT5G18470, AT3G46930, CYP81F2, PUP18, AT4G20860, XT1, AT3G25600, WRKY40, BCB, MLO6, AT4G27652, AT5G66650, HHP2, CRK10, FAMT, AT5G65300, BON1, MSRB9, AT1G19020, AT2G30020, MKS1, ERD6, ADT5, WRKY15, AT2G36220,
EXO70B2, ATAF1, RABH1c, PEPR1, AGC2-1, RAV2, AT5G52750, HSFB2A, LEA14, NAC102, HSFA2, XTH19, AT1G11960, AT5G41740, AOC1, PTI1-4, UCP5, EDA39, WRKY48, ACS6, XTR6, LAC8, CYP81D11, PROPEP3, GPAT3,
AT5G10695, AT5G05300, AT2G27310, AT3G59350, AT2G26190, WRKY18, FUT4, AT2G27080, GA2OX2, AT4G27350, GPAT2, AT1G59860, NRT1.8, AT1G67920, PSK2, AOC3, AT1G19380, AT4G01870, AT1G72900, AT5G47070, TET8, AT2G42760, PUP14, AT1G26730, AT1G72920,
AT2G38250, CML38, NCED3, LYK5, MDHAR, AT4G33920, SZF1, RD26, XTH24, WRKY25, CZF1, AT3G10300, MLO12, RDUF2, TCH3, AT1G56060, AT1G76600, AT4G29780, DIN11, MPK11, UGT73B4, GA2OX6, XLG2, AT1G02660, AT3G02840,
AOS, AT1G23710, AT4G36500, DAR3, AT5G48540, PFA-DSP3, AT1G20823, CYP94B1, AT5G22530, PBP1, AT3G55430, AT1G73480, AT4G28085, APS3, AT1G30720, AT5G46780, IGMT2, DLAH, AT5G19110, AT3G10720, AT2G47550, AT2G32140, GSTU6, PUB23, AT5G12880,
AT4G35985, JAZ7, JAZ1, COBL8, PMZ, ASN1, AT5G19240, AT1G66500, SUFE2, CEJ1, AT5G12340, AT1G06620, AT3G16530, WRKY22, AT5G28630, MYB15, AT1G69840, AT4G27280, AT5G46710, ATL6, GSTU11, CK1, AT2G32150, AT1G58420, AT2G39650,
MKK9, MSRB7, PLA2A, ERF6, AT5G25440, TIFY7, HSF A4A, AT1G59910, ERF2, WRKY46, AT2G44500, AT1G70740, XBAT34, AIB, TCH2, NAC062, ERF11, WRKY6, CMPG2, ATL2, SCL13, CMPG1, AGP2, WRKY26, CYP94B3,
RRTF1, CAF1b, AT3G57450, GAD4, AGP20, AT5G10830, AT5G57510, NSL1, AT5G56980, AT2G32210, AT5G05600, STZ, ABCB21, AT2G01300, AT5G05140, AT5G64870, EXO70H7, NHL3, AT1G55450, AT4G39670, AT2G27500, MYC2, PGIP1, PUB24, AT5G11650,
ERF-1, HIR2, AT3G22910, AT1G22190, ZF3, OPR2, AT1G50740, AT4G24110, OPR3, ORA47, AT2G38240, CBP60G, AT1G07135, SYP121, CYP706A2, AT1G05575, AT3G26910, OPCL1, MYB74, TMAC2, PGIP2, GGT1, LOX4, AT1G61890, AT3G52800,
EXL2, CPK28, AT3G51450, IP5PII, NUDT7, AT5G54170, GATL10, AT2G30930, AT1G74450, BAP1, S6K2, ILL5, AT3G55840, RIPK, AT2G32190, AT4G36010, AT5G45280, AT1G33600, AT1G72940, AT3G05320, CBF2, TAT3, DREB2A
